Organism: Thermoplasma acidophilum (strain ATCC 25905 / DSM 1728 / JCM 9062 / NBRC 15155 / AMRC-C165)

Member: Digeranylgeranylglycerophospholipid reductase, gene Ta0516, UniProt Q9HKS9, EC 1.3.1.101
  2,3-bis-O-(geranylgeranyl)-sn-glycerol 1-phosphate + 8 NADPH + 8 H(+) => 2,3-bis-O-(phytanyl)-sn-glycerol 1-phosphate + 8 NADP(+) [RHEA:36035] PMID:16788058
  2,3-bis-O-(geranylgeranyl)-sn-glycerol 1-phosphate + 8 NADH + 8 H(+) => 2,3-bis-O-(phytanyl)-sn-glycerol 1-phosphate + 8 NAD(+) [RHEA:36039] PMID:16788058
  a 2,3-bis-O-(geranylgeranyl)-sn-glycerol 1-phospholipid + 8 AH2 => a 2,3-bis-O-phytanyl-sn-glycerol 1-phospholipid + 8 A [RHEA:64376] PMID:16788058
  CDP-2,3-bis-O-(geranylgeranyl)-sn-glycerol + 8 AH2 => CDP-2,3-bis-O-(phytanyl)-sn-glycerol + 8 A [RHEA:84207]
  archaetidylserine + 8 AH2 => 2,3-bis-O-phytanyl-sn-glycero-3-phospho-L-serine + 8 A [RHEA:84215]
  Cofactors: FAD
  Location: Cell membrane
  Function: Is involved in the reduction of 2,3-digeranylgeranylglycerophospholipids (unsaturated archaeols) into 2,3-diphytanylglycerophospholipids (saturated archaeols) in the biosynthesis of archaeal membrane lipids. Catalyzes the formation of archaetidic acid (2,3-di-O-phytanyl-sn-glyceryl phosphate) from 2,3-di-O-geranylgeranylglyceryl phosphate (DGGGP) via the hydrogenation of each double bond of the isoprenoid chains. Can use both NADH and NADPH as electron donors. Also catalyzes the reduction of 2,3-di-O-geranylgeranylglyceryl phosphate analogs such as 2,3-di-O-phytyl-sn-glyceryl phosphate (DPHGP), 3-O-(2,3-di-O-phytyl-sn-glycero-phospho)-sn-glycerol (DPHGPG) and 2,3-di-O-phytyl-sn-glycero-phosphoethanolamine (DPHGPE). Is not active toward 2,3-di-O-geranylgeranylglycerol (PubMed:16788058). Is also probably able to reduce double bonds of geranyl groups in CDP-2,3-bis-O-(geranylgeranyl)-sn-glycerol and archaetidylserine, thus acting at various stages in the biosynthesis of archaeal membrane lipids (Probable).
Member: Geranylgeranylglyceryl phosphate synthase, gene Ta0995, UniProt Q9HJH3, EC 2.5.1.41
  sn-glycerol 1-phosphate + (2E,6E,10E)-geranylgeranyl diphosphate = sn-3-O-(geranylgeranyl)glycerol 1-phosphate + diphosphate [RHEA:23404] PMID:12801917, PMID:24684232
  Cofactors: Mg(2+)
  Regulation: Inhibited by high concentrations of magnesium (>10 mM) and by EDTA in vitro.
  Location: Cytoplasm
  Evidence for the pathway: by sequence model
Member: CDP-archaeol synthase, gene carS (Ta0107), UniProt Q9HLW7, EC 2.7.7.67
  2,3-bis-O-(geranylgeranyl)-sn-glycerol 1-phosphate + CTP + H(+) = CDP-2,3-bis-O-(geranylgeranyl)-sn-glycerol + diphosphate [RHEA:25690]
  Cofactors: Mg(2+)
  Location: Cell membrane; Multi-pass membrane protein
  Function: Catalyzes the formation of CDP-2,3-bis-(O-geranylgeranyl)-sn-glycerol (CDP-archaeol) from 2,3-bis-(O-geranylgeranyl)-sn-glycerol 1-phosphate (DGGGP) and CTP. This reaction is the third ether-bond-formation step in the biosynthesis of archaeal membrane lipids.
  Evidence for the pathway: by sequence model
Member: Glycerol-1-phosphate dehydrogenase [NAD(P)+], gene egsA (Ta1158), UniProt Q9HJ16, EC 1.1.1.261
  sn-glycerol 1-phosphate + NAD(+) = dihydroxyacetone phosphate + NADH + H(+) [RHEA:21412]
  sn-glycerol 1-phosphate + NADP(+) = dihydroxyacetone phosphate + NADPH + H(+) [RHEA:21416]
  Cofactors: Zn(2+)
  Location: Cytoplasm
  Evidence for the pathway: by sequence model

Pathway: glycerophospholipid metabolism (membrane lipid metabolism) in Thermoplasma acidophilum (strain ATCC 25905 / DSM 1728 / JCM 9062 / NBRC 15155 / AMRC-C165).
